Hey1 (MGI:MGI:1341800)
Organism: Mus musculus
Type: Gene Ontology causal activity model

Annotated activities:
- Hey1 has DNA-binding transcription factor activity [sequence similarity: PMID 10860664]
- Hey1 has identical protein binding; input Hey1 [physical interaction: PMID 11076679]
- Hey1 acts causally upstream of or within establishment of epithelial cell polarity [genetic interaction: PMID 21300049]
- Hey1 acts causally upstream of or within endocardial cushion to mesenchymal transition involved in heart valve formation (occurs in heart) [genetic interaction: PMID 15680351]
- Hey1 acts causally upstream of or within blood vessel development (occurs in embryo) [genetic interaction: PMID 15680351]
- Hey1 acts causally upstream of or within anterior/posterior axis specification (occurs in forelimb bud) [genetic interaction: PMID 15680351]
- Hey1 acts causally upstream of or within vasculogenesis (occurs in extraembryonic arterial system; results in acquisition of features of blood vessel endothelial cell) [genetic interaction: PMID 15107403]
- Hey1 acts causally upstream of or within blood vessel development (occurs in blood vessel) [genetic interaction: PMID 15680351]
- Hey1 acts causally upstream of or within artery development (results in development of embryo) [genetic interaction: PMID 15680351]
- Hey1 acts causally upstream of or within artery development (results in development of artery) [genetic interaction: PMID 15680351]
- Hey1 acts causally upstream of or within epithelial to mesenchymal transition involved in endocardial cushion formation [genetic interaction: PMID 17303760]
- Hey1 acts causally upstream of or within regulation of epithelial cell proliferation [genetic interaction: PMID 21300049]
- Hey1 acts causally upstream of or within inner ear receptor cell stereocilium organization [genetic interaction: PMID 21300049]
- Hey1 acts causally upstream of or within anterior/posterior axis specification (occurs in hindlimb bud) [genetic interaction: PMID 15680351]
- Hey1 acts causally upstream of or within osteoblast development [genetic interaction: PMID 18986983]
- Hey1 acts causally upstream of or within regulation of inner ear auditory receptor cell differentiation [genetic interaction: PMID 21300049]
- Hey1 acts causally upstream of or within positive regulation of osteoblast differentiation [genetic interaction: PMID 18986983]
- Hey1 acts causally upstream of or within ventricular trabecula myocardium morphogenesis [genetic interaction: PMID 15680351]
- Hey1 acts causally upstream of or within negative regulation of gene expression [mutant phenotype: PMID 22615585]
- Hey1 has protein binding; input Tcf3 [physical interaction: PMID 11076679]
- Hey1 has protein binding; input Id1 [physical interaction: PMID 20231428]
- Hey1 has protein binding; input Tcf4 [physical interaction: PMID 11076679]
- Hey1 has sequence-specific DNA binding [direct assay: PMID 22615585]
Other statements:
- Hey1 (located in nucleus) [direct assay: PMID 11486044]